MNXR105715: Y+LAT2 Utilized transport

Reaction: L-valine [side 1] + Na(+) [side 2] + L-tyrosine [side 2] = L-valine [side 2] + Na(+) [side 1] + L-tyrosine [side 1]
Mass and charge balanced. Transport between compartments.
Compounds:
- L-valine (MNXM199; chebi:57762), C5H11NO2, charge 0, SMILES CC(C)[C@H]([NH3+])C(=O)[O-]
- Na(+) (MNXM27; chebi:29101), Na, charge 1, SMILES [Na+]
- L-tyrosine (MNXM76; chebi:58315), C9H11NO3, charge 0, SMILES [NH3+][C@@H](CC1=CC=C(O)C=C1)C(=O)[O-]

The same reaction in each source database:
- BiGG r1788 (Y+LAT2 Utilized transport): Sodium [cytosol] + L-Tyrosine [cytosol] + L-Valine [extracellular] = L-Valine [cytosol] + Sodium [extracellular] + L-Tyrosine [extracellular]
- VMH r1788: Sodium [extracellular] + L-tyrosine [extracellular] + L-valine [cytosol] => Sodium [cytosol] + L-tyrosine [cytosol] + L-valine [extracellular]
